Pathway figure: GPER signaling pathways
Paper: Mechanisms of bisphenol A and its analogs as endocrine disruptors via nuclear receptors and related signaling pathways. Mark Stanojević, et al. Arch Toxicol. 2025 Mar 21;99(6). PMC12185661, F3
Automatic matches of the figure's words to Homo sapiens gene names (unchecked): TF, HBEGF, EGFR

Caption: GPER signaling pathways. Activation of GPER stimulates the production of cAMP, the mobilization of calcium and c-Src. Elevated intracellular cAMP levels activate PKA, which leads to transcriptional regulation via phosphorylation of CREB. C-Src activates the MMPs. These MMPs cleave proHBEGF and release free HBEGF, which transactivates EGFR, which in turn activates MAPK and PI3K/Akt signaling pathways that can trigger additional rapid (non-genomic) effects or genomic effects that regulate gene transcription. E2 17β-estradiol; EGFR epidermal growth factor receptor; GPER G protein-coupled ER; MMP matrix metalloproteinase; HB-EGF heparin-binding epidermal growth factor; TF transcription factor; PKA protein kinase A; CREB cAMP response element-binding protein; MAPK mitogen-activated protein kinase; PI3K phosphoinositide 3-kinase; Akt protein kinase B
